Inflammation in Duchenne Muscular Dystrophy–Exploring the Role of Neutrophils in Muscle Damage and Regeneration
Inflammation in Duchenne Muscular Dystrophy–Exploring the Role of Neutrophils in Muscle Damage and Regeneration. Ankita Tulangekar, et al. Biomedicines. 2021 Oct;9(10):1366. PMC8533596, F2

Mechanisms used by neutrophils to promote muscle damage in Duchenne muscular dystrophy (DMD). Following muscle damage, damage associated molecular patterns (DAMPS) are released from the dystrophic muscle and activate neutrophils via recognition by toll-like receptors (TLRs) and macrophage-1 antigen (Mac-1) on the cell surface. This interaction activates the myeloid differentiation primary response 88 (MyD88) pathway which further activates the IκB kinases (IKKs) and mitogen-activated kinases (MAPKs). This induces the expression of nuclear factor kappa B (NF-κB) and activator protein 1 (AP-1) transcription factors which promote the transcription of pro-inflammatory cytokines. DAMP-TLR interactions also cause the release of neutrophil elastase (NE) and myeloperoxidase (MPO) from the azurophilic granules within the neutrophil into the cytoplasm. MPO catalyzes the production of reactive oxygen species (ROS) including hypochlorous acid (HOCl), which elevates oxidative stress and promotes muscle cell lysis. NE induces chromatin decondensation and, together with MPO, lead to neutrophil extracellular trap (NET) formation. It is thought that NETs are released outside the cell by cell-lysis and further promote inflammation.
